# P2RX7
Organism: Homo sapiens
Protein name: P2X purinoceptor 7

Ligands in cell-cell communication lists:
1. CAMP (Cathelicidin antimicrobial peptide): listed by CellTalkDB, Cellinker (via LIANA), EMBRACE (via LIANA), LIANA consensus, LRdb, NicheNet v2, OmniPath ligrecextra, Ramilowski 2015, iTALK; putative; stimulation; PMID 30847383, 16493063, 15067080, 18765670
2. Adenosine triphosphate: listed by MEBOCOST, MetaLinksDB; metabolite receptor; metabolite activation; PMID 24335194
3. BGN (Biglycan): listed by ConnectomeDB2025; inferred from the human pair; PMID 19605353